Pathway: IMP biosynthesis via de novo pathway
Organism: Komagataella pastoris (Yeast) (Pichia pastoris)

Class: Purine metabolism

Sub-pathway: 5-amino-1-(5-phospho-D-ribosyl)imidazole-4-carboxamide from 5-amino-1-(5-phospho-D-ribosyl)imidazole-4-carboxylate
Step 1 of 2: Phosphoribosylaminoimidazole-succinocarboxamide synthase, gene ADE1, UniProt Q9C1J4, EC 6.3.2.6
  5-amino-1-(5-phospho-D-ribosyl)imidazole-4-carboxylate + L-aspartate + ATP = (2S)-2-[5-amino-1-(5-phospho-beta-D-ribosyl)imidazole-4-carboxamido]succinate + ADP + phosphate + 2 H(+) [RHEA:22628]
